# Mitochondrial intermembrane space

Organism: Homo sapiens
Source: MitoCarta3.0 (Rath et al. 2021, PMID:33174596)

Members (53):
COX19, CHCHD7, PNPT1, HEBP1, FBXL4, PRELID1, CASP9, TRIAP1, CHCHD5, LACTB, CHCHD4, CMC4, NBR1, CMC2, CASP3, CYCS, DIABLO, ENDOG, COA4, CAT, PRELID2, CEP89, FASN, PRELID3B, CLPB,
STARD7, MIX23, SNAP29, GOLPH3, PRELID3A, TAFAZZIN, ACP6, PANK2, UQCC4, AK2, NDUFAF8, CHCHD10, CHCHD2, STAR, ARL2, HCCS, COA7, COA6, COX17, SOD1, TIMCC, PRDX4, CMC1, GFER, COA5,
ATP23, FKBP10, SUOX

Parent terms: is a MitoCarta3.0 mitochondrial proteome
